Cross-Tolerance and Autoimmunity as Missing Links in Abiotic and Biotic Stress Responses in Plants: A Perspective toward Secondary Metabolic Engineering
Cross-Tolerance and Autoimmunity as Missing Links in Abiotic and Biotic Stress Responses in Plants: A Perspective toward Secondary Metabolic Engineering. Lakshmipriya Perincherry, et al. Int J Mol Sci. 2021 Nov;22(21):11945. PMC8584326, F1

Possible role of plant hormones in stress cross-tolerance. The biotic and abiotic stress factors are first sensed by the plant cell membrane and are transduced to specific downstream signaling pathways. Reactive oxygen species (ROS) and Ca2+ play major roles as messenger molecules that initiate ABA-mediated cell signaling. It was discovered that ethylene-insensitive 2 (EIN2) and ethylene-responsive genes (ETR) of Arabidopsis are involved in ABA responses. They activate the ethylene-responsive transcription factors (ERFs), which are key regulatory hubs that integrate ethylene, ABA, and jasmonate signaling and thereby their corresponding responsive gene transcription. Brassinosteroids are perceived by the extracellular domain of Brassinosteroid-insensitive 1 (BRI1)—a leucine-rich repeat kinase located in the plasma membrane. Upon perception, the intercellular serine–threonine kinase domain of BRI1 becomes phosphorylated and dissociates to form a complex with a second receptor kinase BRI1-associated receptor kinase BAK1. This transduces the signal by inactivating another kinase Brassinosteroid-insensitive 2 (BIN2), thus activating Abscisic acid-insensitive 5 (ABI5), a bzip transcription factor that regulates the transcription of ABA- and BR-responsive genes. Increased biosynthesis of SA occurs upon pathogen attack by effector perception via ICS/PAL pathway in plastids. Conversion of SA to methyl salicylate (MeSA) is catalyzed by SA methyltransferase (SAMT). MeSA diffuses into the cytoplasm, where it is converted back to SA and is distributed to the systemic tissues. Increased levels of SA in the cytoplasm lead to the disruption of oligomeric NPR1 into its monomers, migrating to the nucleus to activate transcription of SA-responsive defense genes including PR genes.

Candidate Homo sapiens genes, from OCR of the figure and alias matching: BAK1, NPR1, BIN2
